Organism: Cutibacterium acnes (strain DSM 16379 / KPA171202) (Propionibacterium acnes)

Sub-pathway: glycine from L-threonine
Step 1 of 2: L-threonine 3-dehydrogenase, gene tdh (PPA0402), UniProt Q6AAR3, EC 1.1.1.103
  L-threonine + NAD(+) = (2S)-2-amino-3-oxobutanoate + NADH + H(+) [RHEA:13161]
  Cofactors: Zn(2+)
  Location: Cytoplasm
  Evidence for the pathway: by sequence model

Pathway: L-threonine degradation via oxydo-reductase pathway (amino-acid degradation) in Cutibacterium acnes (strain DSM 16379 / KPA171202) (Propionibacterium acnes).
